Reaction: 4,4-dimethyl-5alpha-cholest-8-en-3beta-ol + 6 a reduced b-type cytochrome + 3 O2 = 4alpha-carboxy-4beta-methyl-5alpha-cholest-8-en-3beta-ol + 6 an oxidized b-type cytochrome + 4 H2O
Not balanced or not checked.
Compounds:
- 4,4-dimethyl-5alpha-cholest-8-en-3beta-ol (MNXM5534; chebi:87044), C29H50O, charge 0, SMILES CC(C)CCC[C@@H](C)[C@H]1CC[C@H]2C3=C(CC[C@]12C)[C@@]1(C)CC[C@H](O)C(C)(C)[C@@H]1CC3
- a reduced b-type cytochrome (MNXM726611; metacycM:Cytochromes-B-Reduced), C34H30FeN4O4*, charge -2, SMILES [*][Fe-2]123N4C5=CC6=[N+]1C(=CC1=C(C=C)C(C)=C(C=C7C(C)=C(CCC(=O)[O-])C(=[N+]72)C=C4C(CCC(=O)[O-])=C5C)N13)C(C)=C6C=C
- O2 (MNXM735438; chebi:15379), O2, charge 0, SMILES O=O
- 4alpha-carboxy-4beta-methyl-5alpha-cholest-8-en-3beta-ol (MNXM726067; chebi:87047), C29H47O3, charge -1, SMILES CC(C)CCC[C@@H](C)[C@H]1CC[C@H]2C3=C(CC[C@]12C)[C@@]1(C)CC[C@H](O)[C@@](C)(C(=O)[O-])[C@@H]1CC3
- an oxidized b-type cytochrome (MNXM726594; metacycM:Cytochromes-B-Oxidized), C34H30FeN4O4*, charge -1, SMILES [*][Fe-]123N4C5=CC6=[N+]1C(=CC1=C(C=C)C(C)=C(C=C7C(C)=C(CCC(=O)[O-])C(=[N+]72)C=C4C(CCC(=O)[O-])=C5C)N13)C(C)=C6C=C
- H2O (WATER; mnx:WATER), H2O, charge 0, SMILES [H]O[H]

The same reaction in each source database:
- MetaCyc: 4,4-dimethyl-5alpha-cholesta-8-en-3beta-ol + 3 dioxygen + 6 a ferrocytochrome b5 + 5 H+ => 4alpha-carboxy-4beta-methyl-5alpha-cholesta-8-en-3beta-ol + 6 a ferricytochrome b5 + 4 H2O

Names: 4alpha-methylsterol monooxygenase
EC numbers: 1.14.18.9 (4alpha-methylsterol monooxygenase)
Source identifiers: MetaCyc RXN-13711
MetaNetX MNXR118262
